Olfr792 (MGI:MGI:3030626)
GO-CAM causal activity model. Organism: Mus musculus.

Annotated activities:
- Or6c66b acts causally upstream of or within G protein-coupled receptor signaling pathway [PMID 14611657]
- Or6c66b acts causally upstream of or within sensory perception of smell [PMID 14611657]
- Or6c66b has olfactory receptor activity [PMID 14611657]
Other statements:
- Or6c66b (located in membrane) [PMID 14611657]